Category: Lymphoma, Mixed-Cell, Follicular
Organism: Homo sapiens
Source: DisGeNet, disease

Members (16):
- ATP6AP1, ATP6V1B2, BCL10, BCL2, CREBBP, EBF1, EZH2, IFNA2, KDSR, KMT2D, MTHFR, MTR, MYD88, RRAGC, TNFAIP3, TYMS